# Metallothionein-1L (gene MT1L, UniProt Q93083, HMDBP10890, locus 16q13); also called MT-1L, MT-IL, Metallothionein-IL

Organism: Homo sapiens
General function: Involved in metal ion binding
Specific function: Metallothioneins have a high content of cysteine residues that bind various heavy metals; these proteins are transcriptionally regulated by both heavy metals and glucocorticoids
Domains: Metallothio (PF00131)

## Associated metabolites
Cadmium

## Gene Ontology
Function: ion binding; cation binding; metal ion binding; binding

## References
PMID 8766831